Receptor: Csf3r
Organism: Mus musculus
Protein name: Granulocyte colony-stimulating factor receptor

Ligands in cell-cell communication lists:
1. Csf3 (Granulocyte colony-stimulating factor): listed by Baccin 2020, Cain 2020, CellChatDB v2, CellTalkDB, ConnectomeDB2025, LIANA mouse consensus, NicheNet v1, OmniPath ligrecextra, Skelly 2018, Yuzwa 2016; CSF3 signalling; secreted signaling; KEGG: mmu04060; inferred from the human pair; stimulation; Cytokine; secreted ligand; curators' verdict: not expressed; PMID 18393854, 10364174, 11091218, 16492764, 15676205, 23331499, 10537111
2. Csf2 (Granulocyte-macrophage colony-stimulating factor): listed by Baccin 2020, Cain 2020, CellTalkDB, LIANA mouse consensus, NicheNet v1, OmniPath ligrecextra, Skelly 2018, Yuzwa 2016; stimulation; Cytokine; secreted ligand; curators' verdict: not expressed; PMID 18393854, 11091218, 11468284, 16492764, 9187659, 7691413, 23331499, 16720384
3. Csf1 (Macrophage colony-stimulating factor 1): listed by LIANA mouse consensus, NicheNet v1; predicted